Pathway figure: FADS2 codes for a desaturase that adds cis double bonds to the growing fatty acid chains in omega-3 (n-3) and omega-6 (n-6) long chain polyunsaturated fatty acid synthesis
Paper: The polypyrimidine tract binding protein regulates desaturase alternative splicing and PUFA composition. Holly T. Reardon, et al. J Lipid Res. 2011 Dec;52(12):2279-2286. PMC3220295, F1
Possible Homo sapiens genes, matched automatically to the figure's text: FADS1, FADS2, FOXC1

Caption: FADS2 codes for a desaturase that adds cis double bonds to the growing fatty acid chains in omega-3 (n-3) and omega-6 (n-6) long chain polyunsaturated fatty acid synthesis. Nomenclature refers to the number of carbons and double bonds (e.g., 20:5n-3 has 20 carbons and 5 double bonds, with n-3 describing distance of the double bonds from the terminal methyl carbon of the fatty acid). The end products of the biosynthetic pathway give rise to eicosanoids and docosanoids with opposing effects.
